MNXR200398: reaction in the MetaNetX namespace

Reaction: (D-aspartyl)adenylate (MNXM1560074) + tRNAasp (MNXM90752) = AMP (MNXM728294) + a D-aspartyl-[tRNAasp] (MNXM743857)
Not balanced or not checked.
Compounds:
- (D-aspartyl)adenylate (MNXM1560074; metacycM:CPD-26479), C14H18N6O10P, charge -1, SMILES NC1=NC=NC2=C1N=CN2[C@@H]1O[C@H](COP(=O)([O-])OC(=O)[C@H]([NH3+])CC(=O)[O-])[C@@H](O)[C@H]1O
- tRNAasp (MNXM90752; metacycM:ASP-tRNAs), C28H34N11O21P3*, charge -3, SMILES [*]OP(=O)([O-])OC[C@H]1O[C@@H](N2C=CC(N)=NC2=O)[C@H](O)[C@@H]1OP(=O)([O-])OC[C@H]1O[C@@H](N2C=CC(N)=NC2=O)[C@H](O)[C@@H]1OP(=O)([O-])OC[C@H]1O[C@@H](N2C=NC3=C(N)N=CN=C32)[C@H](O)[C@@H]1O
- AMP (MNXM728294; chebi:456215), C10H12N5O7P, charge -2, SMILES NC1=NC=NC2=C1N=CN2[C@@H]1O[C@H](COP(=O)([O-])[O-])[C@@H](O)[C@H]1O
- a D-aspartyl-[tRNAasp] (MNXM743857; metacycM:D-aspartyl-tRNA-Asp), C32H39N12O24P3*, charge -3, SMILES [*]OP(=O)([O-])OC[C@H]1O[C@@H](N2C=CC(N)=NC2=O)[C@H](O)[C@@H]1OP(=O)([O-])OC[C@H]1O[C@@H](N2C=CC(N)=NC2=O)[C@H](O)[C@@H]1OP(=O)([O-])OC[C@H]1O[C@@H](N2C=NC3=C(N)N=CN=C32)[C@H](OC(=O)[C@H]([NH3+])CC(=O)[O-])[C@@H]1O

The same reaction in each source database:
- MetaCyc RXN-23930: (D-aspartyl)adenylate + tRNAasp => a D-aspartyl-[tRNAasp] + AMP + H+
